Pathway figure: Signaling Pathway in ALS and Mechanism of Action of Current Therapies
Paper: Maximizing the Survival of Amyotrophic Lateral Sclerosis Patients: Current Perspectives. Osama A. Khairoalsindi, et al. Neurol Res Int. 2018;2018:6534150. PMC6109498, F1

Caption: Signaling Pathway in ALS and Mechanism of Action of Current Therapies. The signaling pathway demonstrates that the neuronal cell death that occurs in ALS is triggered by several mechanisms and different therapy may target different mechanisms. Glutamate toxicity is targeted by Riluzole. Oxidative stress is targeted by Edaravone and mircoglia induced inflammation is targeted by masitinib. Stem cell therapy may target many of the above mechanisms. ROS: reactive oxygen species. EAAT2: excitatory amino acid transporter 2. NMDA: N‑methyl‑d-aspartate. SOD1: superoxide dismutase 1.
